EC 1.13.11.88: isoeugenol monooxygenase (BRENDA)
Reaction: isoeugenol + O2 = Vanillin + acetaldehyde
Class: Oxidoreductases > Acting on single donors with incorporation of molecular oxygen (oxygenases) > With incorporation of two atoms of oxygen
Synonyms: iem, Iem720, ISO

Protein in Pseudomonas nitroreducens: iem (C3VA26) [Ryu 2010, Ryu 2012, Ryu 2013, Wang 2021]; studied in [Lu 2021]
Natural substrates and products in Pseudomonas nitroreducens: isoeugenol + O2 -> vanillin + acetaldehyde [Wang 2021, Lu 2021]
Substrates and products in Pseudomonas nitroreducens: isoeugenol + O2 -> vanillin + acetaldehyde [Ryu 2010, Ryu 2013]; oxidative cleavage of isoeugenol by Iem is catalyzed via a monooxygenation reaction, and incorporation of the oxygen atom from O2 into vanillin is preferred over incorporation from water. Iem exhibits no activity toward any other of the phenylpropanoid and styrene compounds tested [Ryu 2013]; isoeugenol + O2 -> vanillin + acetaldehyde (the conversion is significantly increased at high substrate concentration (50 and 100 mM)) [Wang 2021]
Metals and ions in Pseudomonas nitroreducens: Fe2+ (presence of 0.7 mol iron per mol of enzyme) [Ryu 2013]; Fe3+ (1 mM, 114% of initial activity) [Ryu 2013]
Activators (+) in Pseudomonas nitroreducens: not inhibitory or activating at 1 mM: Mg(II), Mn(II), Mo(II), NADH, FAD, or ascorbic acid, EDTA, 1,10-phenanthroline, and Tiron [Ryu 2013]
Inhibitors (-) in Pseudomonas nitroreducens: Co2+ (1 mM, 40% of initial activity) [Ryu 2013]; not inhibitory or activating at 1 mM: Mg(II), Mn(II), Mo(II), NADH, FAD, or ascorbic acid, EDTA, 1,10-phenanthroline, and Tiron [Ryu 2013]; Ni2+ (1 mM, 49% of initial activity) [Ryu 2013]; Zn2+ (1 mM, 35% of initial activity) [Ryu 2013]; Ca2+ (64.6% residual activity at 10 mM) [Lu 2021]; Co2+ (about 80% residual activity at 10 mM) [Lu 2021]; Fe3+ (21.6% residual activity at 10 mM) [Lu 2021]; K+ (about 90 % residual activity at 10 mM) [Lu 2021]; Mg2+ (about 90 % residual activity at 10 mM) [Lu 2021]; Mn2+ (69.4% residual activity at 10 mM) [Lu 2021]; Ni2+ (about 45% residual activity at 10 mM) [Lu 2021]; Vanillin (there is an incremental decrease in enzyme activity with the increasing vanillin concentration) [Lu 2021]; Zn2+ (about 50% residual activity at 10 mM) [Lu 2021]
KM in Pseudomonas nitroreducens: 0.12 mM for isoeugenol (pH 8.0, 30°C) [Ryu 2013]; 0.1 mM for isoeugenol (wild type enzyme, at pH 8.0 and 30°C) [Lu 2021]; 0.3 mM for isoeugenol (mutant enzyme L273F, at pH 8.0 and 30°C) [Lu 2021]; 0.4 mM for isoeugenol (mutant enzyme K83R/K95R/L273F, at pH 8.0 and 30°C) [Lu 2021]; 0.4 mM for isoeugenol (mutant enzyme K95R, at pH 8.0 and 30°C) [Lu 2021]; 0.5 mM for isoeugenol (mutant enzyme K83R/K95R, at pH 8.0 and 30°C) [Lu 2021]; 0.6 mM for isoeugenol (mutant enzyme K83R, at pH 8.0 and 30°C) [Lu 2021]
kcat in Pseudomonas nitroreducens: 3.8 s-1 for isoeugenol (pH 8.0, 30°C) [Ryu 2013]; 2.1 s-1 for isoeugenol (wild type enzyme, at pH 8.0 and 30°C) [Lu 2021]; 5.5 s-1 for isoeugenol (mutant enzyme K83R, at pH 8.0 and 30°C) [Lu 2021]; 6.1 s-1 for isoeugenol (mutant enzyme K95R, at pH 8.0 and 30°C) [Lu 2021]; 6.9 s-1 for isoeugenol (mutant enzyme L273F, at pH 8.0 and 30°C) [Lu 2021]; 10.1 s-1 for isoeugenol (mutant enzyme K83R/K95R/L273F, at pH 8.0 and 30°C) [Lu 2021]; 10.5 s-1 for isoeugenol (mutant enzyme K83R/K95R, at pH 8.0 and 30°C) [Lu 2021]
kcat/KM in Pseudomonas nitroreducens: 5.3 mM-1 s-1 for isoeugenol (mutant enzyme K95R, at pH 8.0 and 30°C) [Lu 2021]; 5.5 mM-1 s-1 for isoeugenol (mutant enzyme L273F, at pH 8.0 and 30°C) [Lu 2021]; 6 mM-1 s-1 for isoeugenol (mutant enzyme K83R/K95R, at pH 8.0 and 30°C) [Lu 2021]; 6.1 mM-1 s-1 for isoeugenol (mutant enzyme K83R, at pH 8.0 and 30°C) [Lu 2021]; 7 mM-1 s-1 for isoeugenol (mutant enzyme K83R/K95R/L273F, at pH 8.0 and 30°C) [Lu 2021]; 21 mM-1 s-1 for isoeugenol (wild type enzyme, at pH 8.0 and 30°C) [Lu 2021]
Specific activity in Pseudomonas nitroreducens: 4.2 µmol/min/mg (pH 8.0, 30°C) [Ryu 2013]
Expression in Pseudomonas nitroreducens: transcription of Iem is dependent on the amounts of isoeugenol and the positive regulatory protein IemR. Isoeugenol is the best inducer of Iem, followed by trans-anethole, which induces Iem to 58% of the transcription level observed for isoeugenol. Overproduction of regulatory protein IemR in Escherichia coli increases the transcription of Iem up to 96fold, even in the absence of isoeugenol [Ryu 2012]
Variants in Pseudomonas nitroreducens: H167A (mutation of conserved His residue, involved in binding of Fe2+. Loss of catalytic activity) [Ryu 2013]; H205A (mutation of conserved His residue, 6.8% residual catalytic activity) [Ryu 2013]; H218A (mutation of conserved His residue, involved in binding of Fe2+. Loss of catalytic activity) [Ryu 2013]; H282A (mutation of conserved His residue, involved in binding of Fe2+. Loss of catalytic activity) [Ryu 2013]; G398A (the mutation results in a 1.3fold increase in specific activity) [Lu 2021]; I352R (the mutant with 99.7% activity shows better thermostability than the wild type enzyme (70.4% residual activity after 15 min at 35°C)) [Lu 2021]; K83R (the mutant with 103.9% activity shows better thermostability than the wild type enzyme (84.2% residual activity after 15 min at 35°C)) [Lu 2021]; K83R/I352R (the mutant with 99.2% activity shows better thermostability than the wild type enzyme (87.8% residual activity after 15 min at 35°C)) [Lu 2021]; K83R/K95R (the mutant with 104.8% activity shows better thermostability than the wild type enzyme (92.1% residual activity after 15 min at 35°C)) [Lu 2021]; K83R/K95R/G398A (the mutant with 130.1% activity shows better thermostability than the wild type enzyme (94.1% residual activity after 15 min at 35°C)) [Lu 2021]; K83R/K95R/I352R (the mutant with 114.3% activity shows better thermostability than the wild type enzyme (90.1% residual activity after 15 min at 35°C)) [Lu 2021]; K83R/K95R/L273F (compared with the wild type enzyme, the thermal inactivation half-lives (t1/2) of the mutant at 25°C, 30°C, and 35°C increase 2.9fold, 11.9fold, and 24.7fold, respectively. Simultaneously, it also exhibits a 4.8fold increase in kcat, leading to a 1.2fold increase in catalytic efficiency. The tolerance of the mutant to metal ions is also improved) [Lu 2021]; K95R (the mutant with 106.6% activity shows better thermostability than the wild type enzyme (68% residual activity after 15 min at 35°C)) [Lu 2021]; L273F (the mutant exhibits 1.17fold increase in specific activity compared to the wild type enzyme) [Lu 2021]
Subunits in Pseudomonas nitroreducens: x * 34500, calculated from sequence [Ryu 2010]; x * 54000, SDS-PAGE [Ryu 2013]; x * 50000, SDS-PAGE [Lu 2021]
pH optimum in Pseudomonas nitroreducens: 9 [Ryu 2013, Lu 2021]
pH range in Pseudomonas nitroreducens: 8-9.5 (the wild type enzyme remains 70% relative activity in a pH range from 8.0 to 9.5) [Lu 2021]
Temperature optimum in Pseudomonas nitroreducens: 30 °C [Ryu 2013, Lu 2021]
pH stability in Pseudomonas nitroreducens: 9 (the enzyme is relatively stable at pH 9.0, with a residual activity over 90% after 12 h) [Wang 2021]
Thermal stability in Pseudomonas nitroreducens: 20 °C (stable for 30 min) [Ryu 2013]; 30 °C (30 min, 7% loss of activity) [Ryu 2013]; 50 °C (30 min, complete loss of activity) [Ryu 2013]; 15-20 °C (conversion after 12 h increases from 67.0 to 84.1% with the temperature increase from 15 to 20°C, and it decreases beyond 20°C) [Wang 2021]; 25-35 °C (the wild type enzyme shows 53.2% residual activity after 15 min at 35°C. The enzyme has half-lives of 967.2, 49.8 and 7.8 min at 25, 30, and 35°C, respectively) [Lu 2021]
Storage in Pseudomonas nitroreducens: -70°C, 20mM Tris/HCl, 10% glycerol, and 1mM dithiothreitol, pH 8.0, stable for several months [Ryu 2013]
Organic solvents in Pseudomonas nitroreducens: DMSO (10% (v/v) DMSO is the optimal co-solvent for reaction) [Wang 2021]
Cloning in Pseudomonas nitroreducens: expression in ERscherichia coli [Ryu 2013]; expressed in Escherichia coli BL21(DE3) cells [Wang 2021, Lu 2021]
Purification in Pseudomonas nitroreducens: BeaverBeads column chromatography [Lu 2021]
Names used in Pseudomonas nitroreducens: iem [Ryu 2010, Wang 2021, Lu 2021]

Protein in Serratia sp. ATCC 39006: A0A2I5TAF0 [Tang 2018]
Substrates and products in Serratia sp. ATCC 39006: 4-vinylguaiacol + O2 -> vanillin + formaldehyde (32% conversion) [Tang 2018]; isoeugenol + O2 -> vanillin + acetaldehyde (92% conversion) [Tang 2018]
Metals and ions in Serratia sp. ATCC 39006: Fe2+ (stimulates the enzyme activity) [Tang 2018]; no significant changes of enzyme activity with Ca2+, Co2+, Mg2+, Li+, Mn2+ and Na+ [Tang 2018]
Activators (+) in Serratia sp. ATCC 39006: Trichloromethane (the enzyme activity is substantially improved at presence of 10% (v/v) of trichloromethane (176.16% activity with isoeugenol and 208.47% activity with 4-vinylguaiacol)) [Tang 2018]
Inhibitors (-) in Serratia sp. ATCC 39006: 1,10-phenanthroline (66.54% residual activity in the presence of 5 mM 1,10-phenanthroline) [Tang 2018]; Cu2+ (severe inhibition (3.17% residual activity) at 5 mM Cu2+) [Tang 2018]; EDTA (64.77% residual activity in the presence of 5 mM EDTA) [Tang 2018]; ethyl acetate (in the presence 10% (v/v) ethyl acetate, the enzyme shows 19.35% residual activity with isoeugenol and 35.06% residual activity with 4-vinylguaiacol as substrate) [Tang 2018]; Fe2+ (70.55% residual activity in the presence of 5 mM Fe2+) [Tang 2018]; Fe3+ (62.51% residual activity in the presence of 5 mM Fe3+) [Tang 2018]; not significantly inhibited by SDS and 2,2-bipyridine [Tang 2018]; n-Butyl alcohol (in the presence of 10% (v/v) n-butyl alcohol, the enzyme shows 38.19% residual activity with isoeugenol and 21.44% residual activity with 4-vinylguaiacol as substrate) [Tang 2018]; n-caprylic alcohol (in the presence of 10% (v/v) n-caprylic acid, the enzyme shows 74.73% residual activity with isoeugenol as substrate) [Tang 2018]; n-octane (in the presence of 10% (v/v) n-octane, the enzyme shows 55.34% residual activity with isoeugenol and 70.45% residual activity with 4-vinylguaiacol as substrate) [Tang 2018]; Ni2+ (74.61% residual activity in the presence of 5 mM Ni2+) [Tang 2018]; petroleum ether (in the presence of 10% (v/v) petroleum ether, the enzyme shows 46.05% residual activity with isoeugenol as substrate) [Tang 2018]; Toluene (in the presence of 10% (v/v) toluene, the enzyme shows 39.56% residual activity with isoeugenol and 29.36% residual activity with 4-vinylguaiacol as substrate) [Tang 2018]; Triton X-100 (66.54% residual activity in the presence of 5 mM Triton X-100) [Tang 2018]; Zn2+ (77.07% residual activity in the presence of 5 mM Zn2+) [Tang 2018]
KM in Serratia sp. ATCC 39006: 6.31 mM for 4-vinylguaiacol (at pH 8.0 and 30°C) [Tang 2018]; 18.92 mM for isoeugenol (at pH 8.0 and 30°C) [Tang 2018]
Subunits in Serratia sp. ATCC 39006: x * 55000, SDS-PAGE [Tang 2018]; x * 55590, calculated from amino acid sequence [Tang 2018]
pH optimum in Serratia sp. ATCC 39006: 8 [Tang 2018]
pH range in Serratia sp. ATCC 39006: 7-9 (over 80% of relative activity is detected under a pH range from 7.0 to 9.0) [Tang 2018]
Temperature optimum in Serratia sp. ATCC 39006: 30 °C [Tang 2018]
Temperature range in Serratia sp. ATCC 39006: 20-40 °C (the enzyme presents over 80% of relative activity under a temperature range from 20 to 40°C, but almost totally inactivation as the temperature is above 45°C) [Tang 2018]
pI in Serratia sp. ATCC 39006: 5 (calculated from amino acid sequence) [Tang 2018]
pH stability in Serratia sp. ATCC 39006: 5-11 (the enzyme shows a high stability at pH between 5.0 and 11.0, over 80% of initial activity is maintained after 2 h of incubation at universal buffers) [Tang 2018]
Thermal stability in Serratia sp. ATCC 39006: 20-40 °C (at 20°C and 30°C, more than 90% of initial activity residue is detected after 150 min incubation. However, its activity is decreased when incubated at temperatures higher than 40°C, about 50% of its initial activity is detected at 40°C after 30 min of incubation and almost inactivated at 50°C) [Tang 2018]
Cloning in Serratia sp. ATCC 39006: expressed in Escherichia coli BL21(DE3) cells [Tang 2018]
Purification in Serratia sp. ATCC 39006: Ni-NTA agarose column chromatography, and Superdex 200 gel filtration [Tang 2018]
Names used in Serratia sp. ATCC 39006: NCED [Tang 2018]

Protein in Pseudomonas putida: iso (A5HV13) [Yamada 2007a, Yamada 2007b, Yamada 2008]; studied in [Zhao 2019]
Natural substrates and products in Pseudomonas putida: isoeugenol + O2 -> vanillin + acetaldehyde [Yamada 2007b, Zhao 2019]; enzyme catalyzes the initial step of isoeugenol degradation, the oxidative cleavage of the side chain double-bond of isoeugenol, to form vanillin. Enzyme catalyzes the incorporation of an oxygen atom from either molecular oxygen or water into vanillin [Yamada 2007b]; no substrates: eugenol, coniferyl alcohol, coniferyl aldehyde, ferulic acid, 3,4-dihydroxycinnamic acid, 3,4-dimethoxycinnamic acid, 4-methoxycinnamic acid, 4-hydroxycinnamic acid, 3-pyridinepropionic acid, alpha-methoxycinnamic acid, styrene, trans-beta-methylstyrene, trans-stilbene, trans-stilbene oxide, acrylic acid and trans-2-hexenoic acid [Yamada 2007b]
Substrates and products in Pseudomonas putida: 2-methoxy-4-vinylphenol + O2 -> vanillin + formaldehyde (about 1% of the activity with isoeugenol) [Yamada 2007b]
Inhibitors (-) in Pseudomonas putida: 8-hydroxyquinoline (1 mM, 90% loss of activity) [Yamada 2007b]; Ag+ (1 mM, 73% loss of activity) [Yamada 2007b]; Cu2+ (1 mM, 56% loss of activity) [Yamada 2007b]; Hg2+ (1 mM, 87% loss of activity) [Yamada 2007b]; not inhibitory: NAD+, NADH, NADP+, NADPH, FMN and FAD [Yamada 2007b]; p-chloromercuribenzoic acid (1 mM, 44% loss of activity) [Yamada 2007b]; phenylhydrazine (1 mM, 95% loss of activity) [Yamada 2007b]; R-cycloserine (1 mM, 48% loss of activity) [Yamada 2007b]
KM in Pseudomonas putida: 0.175 mM for isoeugenol (pH 7.0, 30°C) [Yamada 2007b]
kcat in Pseudomonas putida: 5.18 s-1 for isoeugenol (pH 7.0, 30°C) [Yamada 2007b]
kcat/KM in Pseudomonas putida: 29.8 mM-1 s-1 for isoeugenol (pH 7.0, 30°C) [Yamada 2007b]
Specific activity in Pseudomonas putida: 5.53 µmol/min/mg (pH 7.0, 30°C) [Yamada 2007b]
Subunits in Pseudomonas putida: monomer (1 * 55000, SDS-PAGE, 1 * 548080, calculated from sequence) [Yamada 2007b]; x * 50000, recombinant IEM720-18A fusion protein, SDS-PAGE [Zhao 2019]
Molecular weight in Pseudomonas putida: 69000 Da (gel filtration) [Yamada 2007b]
pH optimum in Pseudomonas putida: 9 [Yamada 2007b]; 10.5 [Zhao 2019]
Temperature optimum in Pseudomonas putida: 30 °C [Yamada 2007b]; 25 °C [Zhao 2019]
pH stability in Pseudomonas putida: 6-10.5 (20°C, stable for 30 min) [Yamada 2007b]
Stability in Pseudomonas putida: the relative activity of the immobilized enzyme (with 100 mM glutaraldehyde) maintains over 60% after 7 recycles [Zhao 2019]
Cloning in Pseudomonas putida: expression in Escherichia coli [Yamada 2008]; the fusion of amphiphilic short peptide 18A (EWLKAFYEKVLEKLKELF) and isoeugenol monooxygenase is efficiently expressed in Escherichia coli BL21(DE3) cells [Zhao 2019]
Application in Pseudomonas putida: synthesis (the vanillin producing activity is induced by presence of isoeugenol. Under the optimized reaction conditions, Pseudomonas putida cells produce 16.1 g/l vanillin from 150 mM isoeugenol, with a molar conversion yield of 71% at 20 °C after a 24-h incubation in the presence of 10% (v/v) dimethyl sulfoxide) [Yamada 2007a]; synthesis (Escherichia coli cells expressing isoeugenol monooxygenase produce 28.3 g vanillin/l from 230 mM isoeugenol, with a molar conversion yield of 81% at 20°C after 6 h. No accumulation of undesired by-products, such as vanillic acid or acetaldehyde, is observed) [Yamada 2008]
Names used in Pseudomonas putida: ISO [Yamada 2007a, Yamada 2007b]; iem [Zhao 2019]

Protein in Pseudomonas sp.: A0A384ZRB9 [Zhao 2018]
Substrates and products in Pseudomonas sp.: isoeugenol + O2 -> vanillin + acetaldehyde [Zhao 2018]
KM in Pseudomonas sp.: 0.145 mM for isoeugenol (wild-type, 30°C, pH not specified in the publication) [Zhao 2018]; 0.15 mM for isoeugenol (mutant F281Q, 30°C, pH not specified in the publication) [Zhao 2018]
kcat in Pseudomonas sp.: 4.21 s-1 for isoeugenol (wild-type, 30°C, pH not specified in the publication) [Zhao 2018]; 7.58 s-1 for isoeugenol (mutant F281Q, 30°C, pH not specified in the publication) [Zhao 2018]
Specific activity in Pseudomonas sp.: 4.6 µmol/min/mg (wild-type, 30°C, pH not specified in the publication) [Zhao 2018]; 7.5 µmol/min/mg (mutant F281Q, 30°C, pH not specified in the publication) [Zhao 2018]
Variants in Pseudomonas sp.: F281Q (mutant displays the highest conversion of isoeugenol) [Zhao 2018]
Subunits in Pseudomonas sp.: x * 53000, calculated from sequence [Zhao 2018]
pH optimum in Pseudomonas sp.: 8.5 [Zhao 2018]
Temperature optimum in Pseudomonas sp.: 30 °C [Zhao 2018]
Crystal structure in Pseudomonas sp.: homology modeling of structure and docking of substrate isoeugenol to the active site [Zhao 2018]
Cloning in Pseudomonas sp.: expression in Escherichia coli [Zhao 2018]
Application in Pseudomonas sp.: synthesis (upon expression of mutant F281Q in Escherichia coli and employing sol-gel chitosan membrane for removing the produced vanillin from the biotransformation system, under the optimal conditions (pH 8.5, 30°C, 180 rpm, 0.5 g wet cells, 0.1 g chitosan membrane), vanillin concentrations reach 4.5 g/l after about 40 h) [Zhao 2018]
Names used in Pseudomonas sp.: Iem720 [Zhao 2018]

Protein in Pseudomonas nitroreducens Jin1: iem (C3VA26) [Wang 2021]; studied in [Lu 2021]
Natural substrates and products in Pseudomonas nitroreducens Jin1: isoeugenol + O2 -> vanillin + acetaldehyde [Wang 2021, Lu 2021]
Substrates and products in Pseudomonas nitroreducens Jin1: isoeugenol + O2 -> vanillin + acetaldehyde (the conversion is significantly increased at high substrate concentration (50 and 100 mM)) [Wang 2021]

Protein in Bacillus subtilis: isolated from soil [Shimoni 2000]
Substrates and products in Bacillus subtilis: isoeugenol + O2 -> vanillin + acetaldehyde [Shimoni 2000]
Function in Bacillus subtilis: physiological function (strain is able to produce high amounts of vanillin when grown in the presence of isoeugenol, and is also capable of growing on isoeugenol as the sole carbon source. In the presence of isoeugenol, a growing culture produces 0.61 g/l vanillin (molar yield of 12.4%), whereas cell free extracts result in 0.9 g/l vanillin (molar yield of 14%)) [Shimoni 2000]

Protein in Bacillus subtilis B2: isolated from soil [Shimoni 2000]
Substrates and products in Bacillus subtilis B2: isoeugenol + O2 -> vanillin + acetaldehyde [Shimoni 2000]

References:
[Yamada 2007a] Yamada, M.; Okada, Y.; Yoshida, T.; Nagasawa, T. Biotransformation of isoeugenol to vanillin by Pseudomonas putida IE27 cells (2007), Appl. Microbiol. Biotechnol., 73, 1025-1030 .
[Yamada 2007b] Yamada, M.; Okada, Y.; Yoshida, T.; Nagasawa, T. Purification, characterization and gene cloning of isoeugenol-degrading enzyme from Pseudomonas putida IE27 (2007), Arch. Microbiol., 187, 511-517 .
[Ryu 2010] Ryu, J.Y.; Seo, J.; Unno, T.; Ahn, J.H.; Yan, T.; Sadowsky, M.J.; Hur, H.G. Isoeugenol monooxygenase and its putative regulatory gene are located in the eugenol metabolic gene cluster in Pseudomonas nitroreducens Jin1 (2010), Arch. Microbiol., 192, 201-209 .
[Ryu 2012] Ryu, J.Y.; Seo, J.; Ahn, J.H.; Sadowsky, M.J.; Hur, H.G. Transcriptional control of the isoeugenol monooxygenase of Pseudomonas nitroreducens Jin1 in Escherichia coli (2012), Biosci. Biotechnol. Biochem., 76, 1891-1896 .
[Ryu 2013] Ryu, J.Y.; Seo, J.; Park, S.; Ahn, J.H.; Chong, Y.; Sadowsky, M.J.; Hur, H.G. Characterization of an isoeugenol monooxygenase (Iem) from Pseudomonas nitroreducens Jin1 that transforms isoeugenol to vanillin (2013), Biosci. Biotechnol. Biochem., 77, 289-294 .
[Yamada 2008] Yamada, M.; Okada, Y.; Yoshida, T.; Nagasawa, T. Vanillin production using Escherichia coli cells over-expressing isoeugenol monooxygenase of Pseudomonas putida (2008), Biotechnol. Lett., 30, 665-670 .
[Shimoni 2000] Shimoni, E.; Ravid, U.; Shoham, Y. Isolation of a Bacillus sp. capable of transforming isoeugenol to vanillin (2000), J. Biotechnol., 78, 1-9 .
[Zhao 2018] Zhao, L.; Xie, Y.; Chen, L.; Xu, X.; Zhao, C.; Cheng, F. Efficient biotransformation of isoeugenol to vanillin in recombinant strains of Escherichia coli by using engineered isoeugenol monooxygenase and sol-gel chitosan membrane (2018), Process Biochem., 71, 76-81 .
[Zhao 2019] Zhao, L.; Jiang, Y.; Fang, H.; Zhang, H.; Cheng, S.; Rajoka, M.S.R.; Wu, Y. Biotransformation of isoeugenol into vanillin using immobilized recombinant cells containing isoeugenol monooxygenase active aggregates (2019), Appl. Biochem. Biotechnol., 189, 448-458 .
[Wang 2021] Wang, Q.; Wu, X.; Lu, X.; He, Y.; Ma, B.; Xu, Y. Efficient biosynthesis of vanillin from isoeugenol by recombinant isoeugenol monooxygenase from Pseudomonas nitroreducens Jin1 (2021), Appl. Biochem. Biotechnol., 193, 1116-1128 .
[Tang 2018] Tang, J.; Shi, L.; Li, L.; Long, L.; Ding, S. Expression and characterization of a 9-cis-epoxycarotenoid dioxygenase from Serratia sp. ATCC 39006 capable of biotransforming isoeugenol and 4-vinylguaiacol to vanillin (2018), Biotechnol. Rep., 18, e00253 .
[Lu 2021] Lu, X.; Wu, X.; Ma, B.; Xu, Y. Enhanced thermostability of Pseudomonas nitroreducens isoeugenol monooxygenase by the combinatorial strategy of surface residue replacement and consensus mutagenesis (2021), Catalysts, 11, 1199 .